MNXR120140: reaction in the MetaNetX namespace

Reaction: a linoleoyl-L-ornithyl-L-threonyl-[acp] (MNXM148320) + ATP (MNXM3) + trans-4-hydroxy-L-proline (MNXM736064) = a lineolate-L-ornithine-L-threonine-trans-hydroxy-L-prolyl-[acp] (MNXM148518) + H(+) (MNXM1) + ADP (MNXM40333) + phosphate (MNXM9)
Mass and charge balanced.
EC numbers: 6.3.2

The same reaction in each source database:
- MetaCyc RXN-16502: a linoleoyl-L-ornithyl-L-threonyl-[acp] + trans-4-hydroxy-L-proline + ATP => a lineolate-L-ornithine-L-threonine-trans-hydroxy-L-prolyl-[acp] + ADP + phosphate + H+
- ModelSEED rxn43015: ATP + trans-4-Hydroxy-L-proline + CPD-17741 = ADP + Phosphate + H+ + CPD-17743
